1-(6-((2-(dimethylamino)ethyl)(methyl)amino)-1,3-dimethyl-1H-pyrazolo(3,4-b)pyridine-5-carbonyl)-3-(3-isopropoxyphenyl)urea
organism not stated, Comparative Toxicogenomics Database, MeSH C558737

1-(6-((2-(dimethylamino)ethyl)(methyl)amino)-1,3-dimethyl-1H-pyrazolo(3,4-b)pyridine-5-carbonyl)-3-(3-isopropoxyphenyl)urea affects the activity of protein:
- CYP2C19, CYP2C9, CYP3A4 (PMID 21341682)

1-(6-((2-(dimethylamino)ethyl)(methyl)amino)-1,3-dimethyl-1H-pyrazolo(3,4-b)pyridine-5-carbonyl)-3-(3-isopropoxyphenyl)urea results in decreased activity of protein:
- CYP2D6 (PMID 21341682)
